# SNARE complex (Stx6, Stx16, Vamp4, Vti1a)
Organism: Rattus norvegicus
Source: CORUM 5.0

Subunits:
Stx16
Stx6
Vamp4
Vti1a